Possible Homo sapiens genes, matched automatically to the figure's text: AHR, TNF, SOCS3

Caption: Overview of pathways leading to IDO enzyme production and regulation. IDO activity is regulated at different levels. Its substrate Trp and cofactor heme are positive regulators of the enzyme, whereas antioxidants and NO act as inhibitors. Phosphorylation at tyrosine side chains and ubiquitination modulate IDO activity and half life. At the level of transcription several cis regulatory elements of the IDO promoter collect regulatory signals via binding of transcription factors and epigenetic regulators, which respond to signals arriving from receptors that are activated by cytokines and other immunomodulatory molecules. Extracellular signals produced by other cells or pathogens and intracellular signals, such as cytosolic dsDNA can both induce IDO expression and feed-back regulation of the production has also been described [see text for details and ()]. Abbreviations: IFN: interferon; TNF: tumor necrosis factor; TGFβ: transforming growth factor beta; LPS: lipopolysaccharide; dsDNA: double strand DNA; TLR: toll-like receptor; TGFBR: transforming growth factor beta receptor; IFNBR: interferon beta receptor; IFNGR: interferon gamma receptor; TNFR: tumor necrosis factor receptor; AHR: aryl hydrocarbon receptor; ISRE: IFN stimulated response element; DRE: dendritic cell response element; GAS: gamma-activated sequences; HDAC: histone deacetylase; ~P: phosphorylation; IDO: indoleamine 2,3-dioxygenase; SOCS3: suppressor of cytokine signaling 3; Trp: tryptophan; NO: nitrogen oxide.
Paper: Immunomodulatory Effects of Genetic Alterations Affecting the Kynurenine Pathway. Fanni A. Boros, et al. Front Immunol. 2019;10:2570. PMC6851023, F2
Pathway figure: Pathways leading to IDO enzyme production and regulation
